# Glucosamine-6-phosphate isomerase 1 (gene GNPDA1, UniProt P46926, HMDBP00211, locus 5q21); also called GNPDA 1, GlcN6P deaminase 1, Glucosamine-6-phosphate deaminase 1, Oscillin

Organism: Homo sapiens
EC: 3.5.99.6
Location: Cytoplasm
General function: Involved in carbohydrate metabolic process
Specific function: Seems to trigger calcium oscillations in mammalian eggs. These oscillations serve as the essential trigger for egg activation and early development of the embryo (By similarity).
Domains: Glucosamine_iso (PF01182)

## Reactions
reaction R00765 (experimental data)

## Pathways
Amino sugar and nucleotide sugar metabolism (map00520); Amino Sugar Metabolism (SMP00045); G(M2)-Gangliosidosis: Variant B, Tay-sachs disease (SMP00534); Salla Disease/Infantile Sialic Acid Storage Disease (SMP00240); Sialuria or French Type Sialuria (SMP00216); Tay-Sachs Disease (SMP00390)

## Associated metabolites
Fructose 6-phosphate; Glucosamine 6-phosphate; Calcium; Ammonia; N-Acetyl-D-Glucosamine 6-Phosphate; Water

## Gene Ontology
Biological process: generation of precursor metabolites and energy; carbohydrate metabolic process; N-acetylglucosamine metabolic process; glucosamine catabolic process; single fertilization
Cellular component: cytoplasm
Function: catalytic activity; isomerase activity; intramolecular oxidoreductase activity; intramolecular oxidoreductase activity, interconverting aldoses and ketoses; glucosamine-6-phosphate deaminase activity
Molecular function: hydrolase activity; glucosamine-6-phosphate deaminase activity
Process: metabolic process; primary metabolic process; carbohydrate metabolic process; small molecule metabolic process; alcohol metabolic process; monosaccharide metabolic process; amino sugar metabolic process; glucosamine metabolic process; n-acetylglucosamine metabolic process

## References
PMID 15489334, PMID 19608861, PMID 15372022, PMID 9438414, PMID 9714720, PMID 7584044, PMID 12965206